ETV2
Organism: Homo sapiens
Identifier: O00321
Protein name: ETS translocation variant 2

Regulation collected from pathway and interaction resources:
GATA2 (Endothelial transcription factor GATA-2) activates ETV2 [SIGNOR; PMID 24583263]
CREB1 (Cyclic AMP-responsive element-binding protein 1) induces transcription of ETV2 [ExTRI, NTNU.Curated, Pavlidis2021; PMID 22267325, 23185546]
NKX2-5 (Homeobox protein Nkx-2.5) induces transcription of ETV2 [ExTRI, NTNU.Curated; PMID 19129488, 24984259]
SOX9 (Transcription factor SOX-9) induces transcription of ETV2 [ExTRI, NTNU.Curated; PMID 22613723]
SP1 (Transcription factor Sp1) induces transcription of ETV2 [ExTRI, GEREDB, NTNU.Curated; PMID 15780752]
SRY (Sex-determining region Y protein) induces transcription of ETV2 [ExTRI, NTNU.Curated, TRRUST, DoRothEA confidence D; PMID 22613723]
TAL1 (T-cell acute lymphocytic leukemia protein 1) represses transcription of ETV2 [ExTRI, NTNU.Curated; PMID 24984259]

Intercellular roles and location: intracellular